Causal activity model. Organism: Mus musculus.

1. activity of Abcg2 [direct assay: PMID 28463231]
   is causally upstream of or within step 2 (tissue homeostasis) [direct assay: PMID 28463231]
2. tissue homeostasis
   occurs in: fibro/adipogenic progenitor cell [PMID 28463231]
3. activity of Abcg2 [direct assay: PMID 28463231]
   is causally upstream of or within step 4 (angiogenesis) [direct assay: PMID 28463231]
4. angiogenesis
   occurs in: fibro/adipogenic progenitor cell [PMID 28463231]
5. activity of Abcg2 [direct assay: PMID 28463231]
   is causally upstream of or within pericyte cell differentiation [direct assay: PMID 28463231]
6. activity of Abcg2 [direct assay: PMID 28463231]
   is causally upstream of or within step 7 (cell fate specification) [direct assay: PMID 28463231]
7. cell fate specification
   occurs in: pericyte [PMID 28463231]
8. activity of Abcg2 [mutant phenotype: PMID 28463231]
   is causally upstream of or within step 9 (tissue homeostasis) [mutant phenotype: PMID 28463231]
9. tissue homeostasis
   occurs in: lung [PMID 28463231]
10. activity of Bmpr2 [mutant phenotype: PMID 28463231]
   is causally upstream of or within angiogenesis [mutant phenotype: PMID 28463231]
11. activity of Ctnnb1 [mutant phenotype: PMID 28463231]
   is causally upstream of or within angiogenesis [mutant phenotype: PMID 28463231]
12. activity of Bmpr2 [mutant phenotype: PMID 28463231]
   is causally upstream of or within step 13 (cell fate specification) [mutant phenotype: PMID 28463231]
13. cell fate specification
   occurs in: pericyte [PMID 28463231]
14. activity of Ctnnb1 [mutant phenotype: PMID 28463231]
   is causally upstream of or within step 15 (cell fate specification) [mutant phenotype: PMID 28463231]
15. cell fate specification
   occurs in: pericyte [PMID 28463231]
16. activity of Abcg2 [direct assay: PMID 28463231]
   is causally upstream of or within canonical Wnt signaling pathway [direct assay: PMID 28463231]
17. activity of Abcg2 [direct assay: PMID 28463231]
   is causally upstream of or within response to bleomycin [direct assay: PMID 28463231]

Gene products: Abcg2, Bmpr2, Ctnnb1

Model: Abcg2, Bmpr2, Ctnnb1 mouse PMID:28463231